purine nucleotides degradation
Source: HumanCyc, through Pathway Commons. Organism: Homo sapiens.
Genes (11): ADA, GDA, IMPDH1, IMPDH2, NT5C1A, NT5C1B, NT5C2, NT5C3A, NT5E, PNP, XDH
Small molecules (23): 3,4,5-triethoxy-N-(1H-1,2,4-triazol-5-yl)benzamide; 4-carbamoyl-1-(5-O-phosphonato-beta-D-ribofuranosyl)-1H-imidazol-3-ium-5-olate; 5'-xanthylate(2-); 5-aminoimidazole-4-carboxamide; 7,9-dihydro-1H-purine-2,6,8(3H)-trione; 9H-xanthine; ADP(3-); GTP(4-); IMP(2-); adenosine; adenosine 5'-monophosphate(2-); alpha-D-ribose 1-phosphate(2-); ammonium; guanine; guanosine; guanosine 5'-monophosphate(2-); hydrogenphosphate; hypoxanthine; inosine; manganese(2+); p-hydroxymercuribenzoate; pentostatin; xanthosine
Pathway Commons derived these pairs by rule from the database's reactions. Any PMIDs belong to those reactions, and may not test the pair.

Relations between its molecules:
- Each of p-hydroxymercuribenzoate, 5-aminoimidazole-4-carboxamide, manganese(2+) affects GDA [PMID 2372926, 3966794, 10075721].
- Each of 3,4,5-triethoxy-N-(1H-1,2,4-triazol-5-yl)benzamide, pentostatin affects ADA [PMID 6947796, 12381379].
- Each of GTP(4-), ADP(3-) affects NT5C1A [PMID 8967393, 11133996].
- 4-carbamoyl-1-(5-O-phosphonato-beta-D-ribofuranosyl)-1H-imidazol-3-ium-5-olate affects IMPDH1 [PMID 2902093, 7763314].
- ADA catalyses a step that precedes the step catalysed by PNP [PMID 114517, 1384322, 2104852, 3029074, 3182793, 6087295 and 7 more].
- GDA catalyses a step that precedes the step catalysed by XDH [PMID 2372926, 3966794, 6094556, 8670112, 10075721, 17301077 and 2 more].
- IMPDH1 catalyses a step that precedes the step catalysed by NT5C2 [PMID 2848805, 2902093, 7763314, 15699053, 16464785]; NT5E [PMID 2902093, 7763314].
- IMPDH2 catalyses a step that precedes the step catalysed by NT5C2 [PMID 2848805, 7763314, 15699053, 16464785]; NT5E [PMID 7763314].
- NT5C1A catalyses a step that precedes the step catalysed by ADA [PMID 6947796, 8967393, 11133996, 12381379].
- Each of NT5C1B, NT5C3A catalyses a step that precedes the step catalysed by ADA [PMID 6947796, 12381379].
- NT5C2 catalyses a step that precedes the step catalysed by ADA [PMID 280136, 2159925, 6947796, 8450671, 11133996, 12381379 and 2 more]; PNP [PMID 114517, 2159925, 2737800, 2848805, 6087295, 8450671 and 8 more].
- NT5E catalyses a step that precedes the step catalysed by ADA [PMID 6947796, 12381379]; PNP [PMID 12180982].
- PNP catalyses a step that precedes the step catalysed by GDA [PMID 114517, 2104852, 2372926, 3029074, 3966794, 6087295 and 5 more]; XDH [PMID 114517, 2104852, 2610112, 3029074, 6094556, 6771276 and 4 more].
- guanine is consumed under control of GDA [PMID 2372926, 3966794, 10075721, 19470646].
- adenosine is consumed under control of ADA [PMID 2166947, 2783588, 3182793, 6947796, 12381379, 15016824 and 2 more].
- guanosine is consumed under control of PNP [PMID 114517, 1384322, 2104852, 3029074, 6087295, 6771276 and 1 more].
- hypoxanthine is consumed under control of XDH [PMID 2610112, 7929072, 8670112, 17301077, 18538891, 18538892 and 1 more].
- inosine is consumed under control of PNP [PMID 114517, 1384322, 2104852, 3029074, 6087295, 6771276 and 2 more].
- 9H-xanthine is consumed under control of XDH [PMID 6094556, 8670112, 12637268, 17301077, 23203137].
- xanthosine is consumed under control of PNP [PMID 6087295, 9305963, 12180982].
- hydrogenphosphate is consumed under control of PNP [PMID 114517, 412851, 1384322, 2104852, 3029074, 6771276 and 1 more].
- adenosine 5'-monophosphate(2-) is consumed under control of NT5C1A [PMID 2344353, 8967393, 10364222, 11133996, 12947102]; NT5C1B [PMID 11690631, 12750059]; NT5C2, NT5C3A; NT5E [PMID 1637327, 2129526, 3036115].
- 5'-xanthylate(2-) is consumed under control of NT5C2 [PMID 2848805, 15699053]; NT5E.
- IMP(2-) is consumed under control of IMPDH1 [PMID 2902093, 7763314, 7903306, 16464785]; IMPDH2 [PMID 7763314, 7903306, 16464785].
- guanosine 5'-monophosphate(2-) is consumed under control of NT5C2 [PMID 2157703, 2848805, 8450671, 10681516, 10766785, 11083867 and 2 more].
- guanine is used to produce 9H-xanthine, ammonium [PMID 10075721, 19470646].
- adenosine is used to produce inosine [PMID 3182793, 12381379, 15016824, 15926889, 20147294]; ammonium [PMID 3182793, 12381379, 15016824].
- guanosine is used to produce alpha-D-ribose 1-phosphate(2-), guanine [PMID 2104852, 3029074, 6087295, 6771276, 9305963].
- hypoxanthine is used to produce 9H-xanthine [PMID 1643670, 2713424, 3010873, 8248161, 8343533, 8670112 and 5 more].
- inosine is used to produce alpha-D-ribose 1-phosphate(2-), hypoxanthine [PMID 2104852, 3029074, 6087295, 6771276, 9305963, 14706628].
- 9H-xanthine is used to produce 7,9-dihydro-1H-purine-2,6,8(3H)-trione [PMID 1643670, 8343533, 8670112, 11246119, 12632927, 12637268 and 5 more].
- xanthosine is used to produce 9H-xanthine, alpha-D-ribose 1-phosphate(2-) [PMID 6087295, 9305963].
- hydrogenphosphate is used to produce guanine, hypoxanthine [PMID 2104852, 3029074, 6771276]; 9H-xanthine; alpha-D-ribose 1-phosphate(2-) [PMID 2104852, 3029074, 6771276, 7488099, 12849978, 19291308].
- adenosine 5'-monophosphate(2-) is used to produce adenosine [PMID 1605627, 1637327, 2129526, 2344353, 3036115, 9145876 and 5 more].
- 5'-xanthylate(2-) is used to produce xanthosine [PMID 15699053].
- IMP(2-) is used to produce 5'-xanthylate(2-) [PMID 7903306, 16464785].
- guanosine 5'-monophosphate(2-) is used to produce guanosine [PMID 1637327, 2129526, 2157703, 2344353, 2848805, 3036115 and 9 more].
- ADA controls production of inosine [PMID 3182793, 6947796, 12381379, 15016824, 16221767]; ammonium [PMID 280136, 3182793, 6947796, 12381379, 12499231, 15016824].
- GDA controls production of 9H-xanthine [PMID 2372926, 3966794, 10075721, 19470646]; ammonium [PMID 2372926, 3966794, 10075721, 19470646, 20023034].
- IMPDH1 controls production of 5'-xanthylate(2-) [PMID 2902093, 7763314, 7903306, 16464785].
- IMPDH2 controls production of 5'-xanthylate(2-) [PMID 7763314, 7903306, 16464785].
- NT5C1A controls production of adenosine [PMID 2344353, 8967393, 10364222, 11133996, 12947102].
- NT5C1B controls production of adenosine [PMID 11690631, 12750059].
- NT5C2 controls production of adenosine [PMID 11133996]; guanosine [PMID 2157703, 2848805, 8450671, 10681516, 10766785, 11083867 and 2 more]; xanthosine [PMID 2848805, 15699053].
- NT5C3A controls production of adenosine.
- NT5E controls production of adenosine [PMID 1637327, 2129526, 3036115]; xanthosine.
- PNP controls production of guanine [PMID 114517, 2104852, 3029074, 6087295, 6771276, 9305963 and 1 more]; hypoxanthine [PMID 114517, 2104852, 3029074, 6087295, 6771276, 9305963 and 2 more]; 9H-xanthine [PMID 6087295, 9305963, 12180982]; alpha-D-ribose 1-phosphate(2-) [PMID 114517, 412851, 2104852, 2737800, 3029074, 6087295 and 7 more].
- XDH controls production of 9H-xanthine [PMID 2610112, 8670112, 17301077, 18538891, 18538892, 23203137]; 7,9-dihydro-1H-purine-2,6,8(3H)-trione [PMID 6094556, 8670112, 9091892, 12637268, 17301077, 19158351 and 2 more].
- guanosine reacts with hydrogenphosphate [PMID 1384322, 2104852, 3029074, 6087295, 6771276, 9305963].
- inosine reacts with hydrogenphosphate [PMID 1384322, 2104852, 3029074, 6087295, 6771276, 9305963 and 1 more].
- xanthosine reacts with hydrogenphosphate [PMID 6087295, 9305963].